Caption: Localization of the mevalonate-dependent and the mevalonate-independent biosynthesis of terpenoids in cytosolic and plastidic compartments of the cell (; ; fig. modified after Lichtenthaler, 1998). The extent of precursor exchange (e.g. prenyl diphosphates) and the distribution of the signaling compounds of the octadecanoid cascade (; ; ) between the compartments are not known. DMAPP, Dimethylallyl diphosphate; FPP, farnesyl diphosphate; GPP, geranyl diphosphate; GGPP, geranylgeranyl diphosphate; HMG, 3-hydroxy3-methyl glutaryl; IPP, isopentenyl diphosphate.
Paper: Differential Induction of Plant Volatile Biosynthesis in the Lima Bean by Early and Late Intermediates of the Octadecanoid-Signaling Pathway. Thomas Koch, et al. Plant Physiol. 1999 Sep;121(1):153-162. PMC59363, F7
Pathway figure: Localization of the mevalonate-dependent and the mevalonate-independent biosynthesis of terpenoids in cytosolic and plastidic compartments of the cell (; ; fig
